Pathway figure: Pyroptosis at the forefront of anticancer immunity
Paper: Pyroptosis at the forefront of anticancer immunity. Reid Loveless, et al. J Exp Clin Cancer Res. 2021;40:264. PMC8383365, F1
Candidate Homo sapiens genes, from OCR of the figure and alias matching: NLRP1, NLRP3, NLRP4, IL1B, AIM2, RHO, GSDMD, RIPK1, FADD, GSDME, GSDMB, GSDMC, GSDMA

Caption: Schematic of pyroptosis signaling pathways. The canonical inflammasome pathway to pyroptosis is induced by various stimuli and results in caspase-1 activation, while the non-canonical pathway is induced by LPS and results in caspase-4/5 activation. Both activated caspase-1 and caspase-4/5 cleave autoinhibited GSDMD at its linker region to free the N-terminal domain of GSDMD (GSDMD-N) from its repressor C-terminal domain (GSDMD-C). GSDMD-N then translocates to the plasma membrane and undergoes oligomerization and pore formation, which causes an increase in osmotic pressure and eventually cell lysis. Pore formation also facilitates the release of intracellular content and the inflammatory cytokines IL-18 and IL-1β following their activation by caspase-1. Through alternative pathways, GSDMD may also be cleaved by caspase-8, similar to GSDME, which can additionally be cleaved by caspase-3 and granzyme B. Aside, GSDMD-N and GSDMB-N can also respectively activate NLRP3 or caspase-4. In the other alternative pathways, GSDMB is cleaved by caspase-1 or granzyme A, while GSDMC is cleaved by caspase-8 and transcriptionally upregulated under hypoxia through pSTAT3 interaction with programmed death-ligand 1. The mechanisms of GSDMA-mediated pyroptosis have yet to be elucidated. AIM2, absent in melanoma 2; DAMPs, danger-associated molecular patterns; FADD, Fas-associated death domain protein; GSDMA/B/C/D/E, gasdermin A/B/C/D/E; IL, interleukin; LPS, lipopolysaccharides; NLRP1/3/4, NLR family pyrin domain-containing 1/3/4; PAMPs, pathogen-associated molecular patterns; RIPK1, receptor-interacting serine/threonine-protein kinase 1; pSTAT3, phospho-signal transducer and activator of transcription 3; TAK1 (also known MAP 3 K7), transforming growth factor beta-activated kinase 1
